Organism: Homo sapiens

Regulation collected from pathway and interaction resources:
- hsa-miR-181a-5p targets the mRNA of [this gene product] [miRTarBase; PMID 23085757]
- hsa-miR-199a-5p targets the mRNA of [this gene product] [miRTarBase; PMID 23085757]
- hsa-miR-30d-5p targets the mRNA of [this gene product] [miRTarBase; PMID 23085757]

Intercellular roles and location: cell surface, extracellular, plasma membrane, plasma membrane transmembrane, receptor, transmembrane

Target: GPR78
Identifier: Q96P69
Protein name: G protein-coupled receptor 78